ANT regulon
Arabidopsis thaliana, ATRM (Arabidopsis Transcriptional Regulatory Map)

Regulator gene: AT4G37750, Integrase-type DNA-binding superfamily protein

Activated targets (9):
- INO (AT1G23420), Plant-specific transcription factor YABBY family protein: PMID 17666023, 12183381, 17693535, 15131247, 10601041, 14731261
- PHB (AT2G34710), Homeobox-leucine zipper family protein / lipid-binding START domain-containing protein: PMID 16714408, 18184731
- AFO (AT2G45190), Plant-specific transcription factor YABBY family protein: PMID 17023565, 16714408, 18184731
- AP3 (AT3G54340), K-box region and MADS-box transcription factor family protein: PMID 16714408, 11935018
- YAB3 (AT4G00180), Plant-specific transcription factor YABBY family protein: PMID 16714408
- SPL (AT4G27330), sporocyteless (SPL): PMID 10976054
- CYCD3;1 (AT4G34160), CYCLIN D3;1: PMID 17726100, 16824178, 18410478, 15937226
- REV (AT5G60690), Homeobox-leucine zipper family protein / lipid-binding START domain-containing protein: PMID 18184731
- LFY (AT5G61850), floral meristem identity control protein LEAFY (LFY): PMID 19542297

Repressed targets (2):
- CRC (AT1G69180), Plant-specific transcription factor YABBY family protein: PMID 18184731
- AG (AT4G18960), K-box region and MADS-box transcription factor family protein: PMID 12826617, 19542297, 10948255, 10215627, 16714408, 11041883, 15020744
